Interferon response genes are coordinately upregulated relative to the rs17445836[G] allele of IRF8
Meta-analysis of genome scans and replication identify CD6, IRF8 and TNFRSF1A as new multiple sclerosis susceptibility loci. Philip L De Jager, et al. Nat Genet. ;41(7):776-782. PMC2757648, F3

Interferon response genes are coordinately upregulated relative to the rs17445836[G] allele of IRF8. Using the Ingenuity Pathways Analysis software suite, we illustrate the network of genes in the “interferon signaling pathway” whose expression is found to be correlated with the rs17445836[G] allele in untreated MS subjects. The diagram highlights those genes in this pathway whose expression are upregulated (red) in the presence of the rs17445836[G] allele. The magnitude of each gene’s association is reflected by the intensity of the color, with brighter red indicating a stronger correlation between rs17445836[G] and RNA expression. A white color denotes a gene found in the associated pathway but which failed to meet a nominal P < 0.05 threshold for association of its RNA expression with rs17445836[G]. The shapes of each gene symbol denote the class of that gene as defined by the Ingenuity Pathways application: horizontal oval, transcription regulator; vertical oval, transmembrane receptor; rectangle, G protein–coupled receptor; horizontal diamond, peptidase; vertical diamond, enzyme; triangle, kinase; square, cytokine; circle, other.

Possible Homo sapiens genes, matched automatically to the figure's text: IFNAR1, CHUK, MXD1, MX2, IFIH1, SMAD3, AOAH, IRF7, IRF5, TLR9, INHBA, GPR65, GLI1, LILRA2, S100A9, SOCS1, S100A8, IFIT2, IFIT1, NCF2, CSF1R, TLR4, AGER, PIN1, IFNA2, SPI1, CTSS, LRCH4, PML
